hemoglobins chaperone
Signed pathway graph from BioCarta. Organism: Homo sapiens.

- GATA1 activates transcription of (+) HBB; alpha-globin; ERAF
- ERAF activates or gives rise to (+) HB-alpha/O2
- O2 activates or gives rise to (+) HB-alpha/O2; O2
- ALAD activates or gives rise to (+) HEME
- ALAS1 activates or gives rise to (+) HEME
- ALAS2 activates or gives rise to (+) HEME
- CPOX activates or gives rise to (+) HEME
- FECH activates or gives rise to (+) HEME
- Fe +3 activates or gives rise to (+) HEME
- Gly activates or gives rise to (+) HEME
- HMBS activates or gives rise to (+) HEME
- UROD activates or gives rise to (+) HEME
- UROS activates or gives rise to (+) HEME
- HB-alpha is a complex of alpha-globin, HEME
- HB-alpha activates or gives rise to (+) HB-alpha/O2
- alpha-globin/HEME/alpha-globin/HEME/alpha-globin/HEME/alpha-globin/HEME is a complex of HB-alpha
- alpha-globin/HEME/alpha-globin/HEME/alpha-globin/HEME/alpha-globin/HEME suppresses (-) oxygen transport (process)
- HB-beta is a complex of O2, HBB, HEME
- HbA is a complex of HB-beta, HB-alpha/O2
- HbA promotes (+) oxygen transport (process)
- HbH is a complex of HB-beta
- HbH suppresses (-) oxygen transport (process)

Genes (11): AHSP, ALAD, ALAS1, ALAS2, CPOX, FECH, GATA1, HBB, HMBS, UROD, UROS